Relations of Homo sapiens LYZL1 in Comparative Toxicogenomics Database, through Pathway Commons
This database curates links between chemicals and genes. Its gene-to-gene pairs are inferred by rule, often only because both genes are linked to the same chemical, so the cited papers may not show a direct effect.

LYZL1 is affected by CGP 52608 [PMID 28238834]; benzo[a]pyrene [PMID 27901495].
LYZL1 is in a complex with RORA.